Data on one enzyme class from the literature (BRENDA) (part 15 of 16)

Enzyme: EC 7.1.1.9: cytochrome-c oxidase.
Names used:
- COX; Bos taurus, Rattus norvegicus, Homo sapiens, Saccharomyces cerevisiae, Cereibacter sphaeroides, Mus musculus, Synechocystis sp. [Jeannine Lincoln 2003, Lee 2005, Francia 2007, Victor 2007, Streck 2007, Durham 2007, Napoli 2007, Murray 2007, Luques 2007, Fontanesi 2008, Parihar 2008, Borutaite 2007, Jones 2008, Jung 2007, Racay 2008, Cvetkov 2007, Piel 2008, Bernroitner 2009, Bera 2009, Bundschuh 2009, Nuskova 2010, Kovarova 2016, Torras 2017, Tarasenko 2017, Zsengeller 2016]
- Cox 1; Drosophila yakuba, Drosophila melanogaster, Phortica variegata, Phortica semivirgo, Phortica okadai, Cacoxenus indagator, Amiota alboguttata, Gitona distigma, Amiota albilabris, Amiota basdeni, Acletoxenus formosus, Leucophenga maculata, Paraleucophenga invicta, Stegana furta, Stegana mehadiae [Otranto 2008]
- COX I; Bos taurus, Mus musculus, Rattus norvegicus [Murray 2007, Li 2007, Jung 2007]
- COX I subunit; Mus musculus [Bera 2009]
- COX II; Bos taurus [Murray 2007]
- COX III; Bos taurus [Murray 2007]
- COX IV; Bos taurus, Mus musculus, Homo sapiens, Rattus norvegicus [Murray 2007, Li 2007, Jung 2007, Zsengeller 2016]
- COX subunit I; Rattus norvegicus [Racay 2008]
- COX Va; Bos taurus [Murray 2007]
- COX Vb; Homo sapiens, Bos taurus [Campian 2007, Murray 2007]
- COX VIa-H; Bos taurus [Murray 2007]
- COX VIb; Bos taurus [Murray 2007]
- COX VIc; Bos taurus [Murray 2007]
- COX VIIa H; Bos taurus [Murray 2007]
- COX VIIa L; Bos taurus [Murray 2007]
- COX VIIb; Bos taurus [Murray 2007]
- COX VIIc; Bos taurus [Murray 2007]
- COX VIII; Bos taurus [Murray 2007]
- COX-IV (subunit); Rattus norvegicus [Zuo 2013]
- COX1; Rattus norvegicus, Mus musculus, Filaria martis, Mytilus edulis [Johnson 2008, Jones 2008, Otranto 2007, Breton 2009]
- COX11; Arabidopsis thaliana [Radin 2015]
- COX19; Saccharomyces cerevisiae, Arabidopsis thaliana [Rigby 2007, Attallah 2007]
- COX4; Rattus norvegicus, Mus musculus [Johnson 2008, Jones 2008]
- Cox7c; Mus musculus [Jones 2008]
- COXI; Gobiocypris rarus, Rattus norvegicus [Pei 2007, Racay 2008]
- COXII; Cereibacter sphaeroides, Rattus norvegicus [Qin 2007, Racay 2008]
- COXIII; Rattus norvegicus [Racay 2008]
- COXIV; Rattus norvegicus [Cannino 2009]
- CytcO; Cereibacter sphaeroides, Saccharomyces cerevisiae [Svahn 2014, Bjoerck 2017, Schaefer 2018]
- CytCOx; Mus musculus [Barnett 2008]
- cytochrome aa3; Pseudomonas putida [Ugidos 2008]
- cytochrome bo3 oxidase; Geobacillus thermodenitrificans [Kabashima 2010]
- cytochrome bo3-type cytochrome c oxidase; Geobacillus thermodenitrificans [Kabashima 2010]
- cytochrome c oxidase; Arabidopsis thaliana, Bos taurus, Homo sapiens, Leishmania donovani, Cereibacter sphaeroides, Paracoccus denitrificans, synthetic construct, Acidithiobacillus ferrooxidans, Mus musculus, Saccharomyces cerevisiae, Rattus norvegicus, Synechocystis sp., eukaryota, Mytilus edulis, Odontotermes obesus, Beta vulgaris, Nicotiana tabacum, Vitis vinifera, Drosophila melanogaster, Thermus thermophilus, Streptomyces lividans, Desmonostoc muscorum [Millar 2004, Francia 2007, Campian 2007, Durham 2007, Luque-Ortega 2007, Qin 2007, Vygodina 2007, Pilet 2007, Cooper 2008, Sugio 2008, Murray 2007, White 2007, Liu 2007, Zuckerbraun 2007, Fontanesi 2008, Parihar 2008, Rigby 2007, Li 2007, Borutaite 2007, Wiertz 2007, Samavati 2008, Johnson 2008, Helling 2008, Katyare 2008, Jung 2007]
- cytochrome c oxidase; further papers [Huettemann 2008, Racay 2008, Attallah 2007, Cvetkov 2007, Sakudo 2008, Kaplan 2007, Ammari 2008, Bernroitner 2009, Bera 2009, Collman 2009a, Collman 2009b, Bundschuh 2009, Chowanadisai 2010, Breton 2009, Arciello 2010, Braun 2009, Antequera 2009, Collman 2009c, Koepke 2009, Ramzan 2010, Devi 2009, Nuskova 2010, Vaz 2010, Wishkerman 2011, Leavesley 2010]
- cytochrome c oxidase; further papers [Ren 2010, Unitt 2010, Kim 2012, Radzi Noor 2012, Ji 2010, Muramoto 2010, Luo 2017, Hiser 2013, Kozuch 2013, Blomberg 2016, Hilbers 2013, Kovarova 2016, Steininger 2016, Ramzan 2017, Sedlak 2014, Torras 2017, Tarasenko 2017, Petrosillo 2013, Soloviov 2014, Svahn 2014, Osuda 2016, Blundell 2013, Zuo 2013, Sharma 2013, Lu 2014]
- cytochrome c oxidase; further papers [Liang 2017, Bhargava 2016]
- cytochrome c oxidase 11; Arabidopsis thaliana [Radin 2015]
- cytochrome c oxidase baa3; Pseudomonas aeruginosa [Fujiwara 1992]
- cytochrome C oxidase IV; Homo sapiens [Zsengeller 2016]
- cytochrome c oxidase subunit 1; Drosophila yakuba, Drosophila melanogaster, Phortica variegata, Phortica semivirgo, Phortica okadai, Cacoxenus indagator, Amiota alboguttata, Gitona distigma, Amiota albilabris, Amiota basdeni, Acletoxenus formosus, Leucophenga maculata, Paraleucophenga invicta, Stegana furta, Stegana mehadiae, Bos taurus [Otranto 2008, Ishigami 2017]
- cytochrome c oxidase subunit I; Gobiocypris rarus [Pei 2007]
- cytochrome c oxidase subunit IV; Mus musculus [Barnett 2008]
- cytochrome cbo; Methylobacillus flagellatus KT [Strom 2004]
- cytochrome oxidase; Rattus norvegicus, Homo sapiens, Bos taurus, Cereibacter sphaeroides, Mus musculus, synthetic construct, Felis catus [Victor 2007, Hargreaves 2007, Streck 2007, Vygodina 2007, Iheagwara 2007, Napoli 2007, Cooper 2008, Luques 2007, Parihar 2008, Jekabsone 2007, Jones 2008, Merkuleva 2007, Hayzoun 2007, Piel 2008]
- cytochrome oxidase c subunit I; Filaria martis [Otranto 2007]
- cytochrome oxidase subunit 1; Macaca fascicularis [Meissner 2007]
- cytochrome oxidase subunit II; Hamiota subangulata, Pronodularia japanensis, Lampsilis hydiana, Lampsilis ovata, Lampsilis straminea, Lemiox rimosus, Obliquaria reflexa, Obovaria olivaria, Plectomerus dombeyanus, Pleurobema sintoxia, Popenaias popeii, Ptychobranchus fasciolaris, Quadrula quadrula, Cyclonaias pustulosa, Toxolasma glans, Venustaconcha ellipsiformis, Ortmanniana ligamentina, Amblema plicata, Cyrtonaias tampicoensis, Fusconaia flava, Glebula rotundata [Chapman 2008]
- cytochrome oxidase VIIc; Mus musculus [Jones 2008]
- cytochrome-c oxidase I; Penaeus monodon, Penaeus setiferus, Penaeus vannamei, Penaeus japonicus, Panulirus japonicus, Penaeus aztecus, Penaeus brasiliensis, Penaeus brevirostris, Penaeus californiensis, Penaeus notialis, Penaeus chinensis, Penaeus indicus, Penaeus merguiensis, Penaeus stylirostris, Penaeus semisulcatus, Penaeus latisulcatus, Metapenaeus ensis, Metapenaeus affinis, Metapenaeus sp., Parapenaeus longirostris, Parapenaeus fissuroides, Pleoticus muelleri, Solenocera agassizii, Solenocera crassicornis, Solenocera koelbeli [Calo-Mata 2009]
- cytochrome-c oxidase subunit I; Penaeus monodon, Penaeus setiferus, Penaeus vannamei, Penaeus japonicus, Panulirus japonicus, Penaeus aztecus, Penaeus brasiliensis, Penaeus brevirostris, Penaeus californiensis, Penaeus notialis, Penaeus chinensis, Penaeus indicus, Penaeus merguiensis, Penaeus stylirostris, Penaeus semisulcatus, Penaeus latisulcatus, Metapenaeus ensis, Metapenaeus affinis, Metapenaeus sp., Parapenaeus longirostris, Parapenaeus fissuroides, Pleoticus muelleri, Solenocera agassizii, Solenocera crassicornis, Solenocera koelbeli [Calo-Mata 2009]
- CytOX; Mus musculus, Rattus norvegicus [Vijayasarathy 2003, Arciello 2010, Ramzan 2017]
- ferrocytochrome c: O2 oxidoreductase; Bos taurus [Sedlak 2014]
- ferrocytochrome c:oxygen oxidoreductase; Drosophila melanogaster [Ren 2010]
- MCOX2; Hamiota subangulata, Pronodularia japanensis, Lampsilis hydiana, Lampsilis ovata, Lampsilis straminea, Lemiox rimosus, Obliquaria reflexa, Obovaria olivaria, Plectomerus dombeyanus, Pleurobema sintoxia, Popenaias popeii, Ptychobranchus fasciolaris, Quadrula quadrula, Cyclonaias pustulosa, Toxolasma glans, Venustaconcha ellipsiformis, Ortmanniana ligamentina, Amblema plicata, Cyrtonaias tampicoensis, Fusconaia flava, Glebula rotundata [Chapman 2008]
- mitochondrial cytochrome c oxidase subunit IV; Rattus norvegicus [Cannino 2009]
- MT-CO1; Bos taurus [Ishigami 2017, Shinzawa-Itoh 2019]

References:
[Jeannine Lincoln 2003] Jeannine Lincoln, A.; Donat, N.; Palmer, G.; Prochaska, L.J. Site-specific antibodies against hydrophilic domains of subunit III of bovine heart cytochrome c oxidase affect enzyme function (2003), Arch. Biochem. Biophys., 416, 81-91.
[Vijayasarathy 2003] Vijayasarathy, C.; Damle, S.; Prabu, S.K.; Otto, C.M.; Avadhani, N.G. Adaptive changes in the expression of nuclear and mitochondrial encoded subunits of cytochrome c oxidase and the catalytic activity during hypoxia (2003), Eur. J. Biochem., 270, 871-879.
[Lee 2005] Lee, I.; Salomon, A.R.; Ficarro, S.; Mathes, I.; Lottspeich, F.; Grossman, L.; Hüttemann, M. cAMP-dependent tyrosine phosphorylation of subunit I inhibits cytochrome c oxidase activity (2005), J. Biol. Chem., 280, 6094-6110.
[Strom 2004] Strom, E.V.; Dinarieva, T.Y.; Netrusov, A.I. The cytochrome cbo from the obligate methylotroph Methylobacillus flagellatus KT is a cytochrome c oxidase (2004), Microbiology, 73, 124-128.
[Millar 2004] Millar, A.H.; Eubel, H.; Jansch, L.; Kruft, V.; Heazlewood, J.L.; Braun, H.P. Mitochondrial cytochrome c oxidase and succinate dehydrogenase complexes contain plant specific subunits (2004), Plant Mol. Biol., 56, 77-90.
[Fujiwara 1992] Fujiwara, T.; Fukumori, Y. A novel terminal oxidase, cytochrome baa3 purified from aerobically grown Pseudomonas aeruginosa: it shows a clear difference between resting state and pulsed state (1992), J. Biochem., 112, 290 - 298.
[Francia 2007] Francia, F.; Giachini, L.; Boscherini, F.; Venturoli, G.; Capitanio, G.; Martino, P.L.; Papa, S. The inhibitory binding site(s) of Zn2+ in cytochrome c oxidase (2007), FEBS Lett., 581, 611-616.
[Campian 2007] Campian, J.L.; Gao, X.; Qian, M.; Eaton, J.W. Cytochrome C oxidase activity and oxygen tolerance (2007), J. Biol. Chem., 282, 12430-12438.
[Victor 2007] Victor, E.G.; Zanette, F.; Aguiar, M.R.; Aguiar, C.S.; Cardoso, D.C.; Cristiano, M.P.; Streck, E.L.; Paula, M.M. Effect of ruthenium complexes on the activities of succinate dehydrogenase and cytochrome oxidase (2007), Chem. Biol. Interact., 170, 59-66.
[Hargreaves 2007] Hargreaves, I.P.; Duncan, A.J.; Wu, L.; Agrawal, A.; Land, J.M.; Heales, S.J. Inhibition of mitochondrial complex IV leads to secondary loss complex II-III activity: implications for the pathogenesis and treatment of mitochondrial encephalomyopathies (2007), Mitochondrion, 7, 284-287.
[Streck 2007] Streck, E.L.; Rezin, G.T.; Barbosa, L.M.; Assis, L.C.; Grandi, E.; Quevedo, J. Effect of antipsychotics on succinate dehydrogenase and cytochrome oxidase activities in rat brain (2007), Naunyn Schmiedebergs Arch. Pharmacol., 376, 127-133.
[Durham 2007] Durham, S.E.; Samuels, D.C.; Cree, L.M.; Chinnery, P.F. Normal levels of wild-type mitochondrial DNA maintain cytochrome c oxidase activity for two pathogenic mitochondrial DNA mutations but not for m.3243A-->G (2007), Am. J. Hum. Genet., 81, 189-195.
[Luque-Ortega 2007] Luque-Ortega, J.R.; Rivas, L. Miltefosine (hexadecylphosphocholine) inhibits cytochrome c oxidase in Leishmania donovani promastigotes (2007), Antimicrob. Agents Chemother., 51, 1327-1332.
[Qin 2007] Qin, L.; Mills, D.A.; Hiser, C.; Murphree, A.; Garavito, R.M.; Ferguson-Miller, S.; Hosler, J. Crystallographic location and mutational analysis of Zn and Cd inhibitory sites and role of lipidic carboxylates in rescuing proton path mutants in cytochrome c oxidase (2007), Biochemistry, 46, 6239-6248.
[Vygodina 2007] Vygodina, T.V.; Konstantinov, A.A. Peroxidase activity of mitochondrial cytochrome c oxidase (2007), Biochemistry (Moscow), 72, 1056-1064.
[Pilet 2007] Pilet, E.; Nitschke, W.; Liebl, U.; Vos, M.H. Accommodation of NO in the active site of mammalian and bacterial cytochrome c oxidase aa3 (2007), Biochim. Biophys. Acta, 1767, 387-392.
[Iheagwara 2007] Iheagwara, K.N.; Thom, S.R.; Deutschman, C.S.; Levy, R.J. Myocardial cytochrome oxidase activity is decreased following carbon monoxide exposure (2007), Biochim. Biophys. Acta, 1772, 1112-1116.
[Napoli 2007] Napoli, E.; Morin, D.; Bernhardt, R.; Buckpitt, A.; Cortopassi, G. Hemin rescues adrenodoxin, heme a and cytochrome oxidase activity in frataxin-deficient oligodendroglioma cells (2007), Biochim. Biophys. Acta, 1772, 773-780.
[Cooper 2008] Cooper, C.E.; Mason, M.G.; Nicholls, P. A dynamic model of nitric oxide inhibition of mitochondrial cytochrome c oxidase (2008), Biochim. Biophys. Acta, 1777, 867-876.
[Sugio 2008] Sugio, T.; Fujii, M.; Ninomiya, Y.; Kanao, T.; Negishi, A.; Takeuchi, F. Reduction of Hg2+ with reduced mammalian cytochrome c by cytochrome c oxidase purified from a mercury-resistant acidithiobacillus ferrooxidans strain, MON-1 (2008), Biosci. Biotechnol. Biochem., 72, 1756-1763.
[Murray 2007] Murray, J.; Schilling, B.; Row, R.H.; Yoo, C.B.; Gibson, B.W.; Marusich, M.F.; Capaldi, R.A. Small-scale immunopurification of cytochrome c oxidase for a high-throughput multiplexing analysis of enzyme activity and amount (2007), Biotechnol. Appl. Biochem., 48, 167-178.
[Chapman 2008] Chapman, E.G.; Piontkivska, H.; Walker, J.M.; Stewart, D.T.; Curole, J.P.; Hoeh, W.R. Extreme primary and secondary protein structure variability in the chimeric male-transmitted cytochrome c oxidase subunit II protein in freshwater mussels: evidence for an elevated amino acid substitution rate in the face of domain-specific purifying sele (2008), BMC Evol. Biol., 8, 165.
[White 2007] White, K.N.; Sen, I.; Szundi, I.; Landaverry, Y.R.; Bria, L.E.; Konopelski, J.P.; Olmstead, M.M.; Einarsdottir, O. Synthesis and structural characterization of cross-linked histidine-phenol Cu(ii) complexes as cytochrome c oxidase active site models (2007), Chem. Commun. (Camb. ), 21, 3252-3254.
[Liu 2007] Liu, J.G.; Naruta, Y.; Tani, F. Synthetic models of the active site of cytochrome C oxidase: influence of tridentate or tetradentate copper chelates bearing a His--Tyr linkage mimic on dioxygen adduct formation by heme/Cu complexes (2007), Chemistry, 13, 6365-6378.
[Pei 2007] Pei, D.S.; Sun, Y.H.; Chen, S.P.; Wang, Y.P.; Zhu, Z.Y. Cloning and characterization of cytochrome c oxidase subunit I (COXI) in Gobiocypris rarus (2007), DNA Seq., 18, 1-8.
[Ugidos 2008] Ugidos, A.; Morales, G.; Rial, E.; Williams, H.D.; Rojo, F. The coordinate regulation of multiple terminal oxidases by the Pseudomonas putida ANR global regulator (2008), Environ. Microbiol., 10, 1690-1702.
[Meissner 2007] Meissner, W.; Guigoni, C.; Cirilli, L.; Garret, M.; Bioulac, B.H.; Gross, C.E.; Bezard, E.; Benazzouz, A. Impact of chronic subthalamic high-frequency stimulation on metabolic basal ganglia activity: a 2-deoxyglucose uptake and cytochrome oxidase mRNA study in a macaque model of Parkinsons disease (2007), Eur. J. Neurosci., 25, 1492-1500.
[Barnett 2008] Barnett, M.; Lin, D.; Akoyev, V.; Willard, L.; Takemoto, D. Protein kinase C epsilon activates lens mitochondrial cytochrome c oxidase subunit IV during hypoxia (2008), Exp. Eye Res., 86, 226-234.
[Luques 2007] Luques, L.; Shoham, S.; Weinstock, M. Chronic brain cytochrome oxidase inhibition selectively alters hippocampal cholinergic innervation and impairs memory: prevention by ladostigil (2007), Exp. Neurol., 206, 209-219.
[Zuckerbraun 2007] Zuckerbraun, B.S.; Chin, B.Y.; Bilban, M.; dAvila, J.C.; Rao, J.; Billiar, T.R.; Otterbein, L.E. Carbon monoxide signals via inhibition of cytochrome c oxidase and generation of mitochondrial reactive oxygen species (2007), FASEB J., 21, 1099-1106.
[Fontanesi 2008] Fontanesi, F.; Jin, C.; Tzagoloff, A.; Barrientos, A. Transcriptional activators HAP/NF-Y rescue a cytochrome c oxidase defect in yeast and human cells (2008), Hum. Mol. Genet., 17, 775-788.
[Parihar 2008] Parihar, A.; Vaccaro, P.; Ghafourifar, P. Nitric oxide irreversibly inhibits cytochrome oxidase at low oxygen concentrations: evidence for inverse oxygen concentration-dependent peroxynitrite formation (2008), IUBMB Life, 60, 64-67.
[Rigby 2007] Rigby, K.; Zhang, L.; Cobine, P.A.; George, G.N.; Winge, D.R. characterization of the cytochrome c oxidase assembly factor Cox19 of Saccharomyces cerevisiae (2007), J. Biol. Chem., 282, 10233-10242.
[Li 2007] Li, Y.; DAurelio, M.; Deng, J.H.; Park, J.S.; Manfredi, G.; Hu, P.; Lu, J.; Bai, Y. An assembled complex IV maintains the stability and activity of complex I in mammalian mitochondria (2007), J. Biol. Chem., 282, 17557-17562.
[Borutaite 2007] Borutaite, V.; Brown, G.C. Mitochondrial regulation of caspase activation by cytochrome oxidase and tetramethylphenylenediamine via cytosolic cytochrome c redox state (2007), J. Biol. Chem., 282, 31124-31130.
[Wiertz 2007] Wiertz, F.G.; Richter, O.M.; Ludwig, B.; de Vries, S. Kinetic resolution of a tryptophan-radical intermediate in the reaction cycle of Paracoccus denitrificans cytochrome c oxidase (2007), J. Biol. Chem., 282, 31580-31591.
[Samavati 2008] Samavati, L.; Lee, I.; Mathes, I.; Lottspeich, F.; Huettemann, M. Tumor necrosis factor alpha inhibits oxidative phosphorylation through tyrosine phosphorylation at subunit I of cytochrome c oxidase (2008), J. Biol. Chem., 283, 21134-21144.
[Jekabsone 2007] Jekabsone, A.; Neher, J.J.; Borutaite, V.; Brown, G.C. Nitric oxide from neuronal nitric oxide synthase sensitises neurons to hypoxia-induced death via competitive inhibition of cytochrome oxidase (2007), J. Neurochem., 103, 346-356.
[Johnson 2008] Johnson, W.T.; Anderson, C.M. Cardiac cytochrome C oxidase activity and contents of subunits 1 and 4 are altered in offspring by low prenatal copper intake by rat dams (2008), J. Nutr., 138, 1269-1273.
[Otranto 2008] Otranto, D.; Stevens, J.R.; Testini, G.; Cantacessi, C.; Maca, J. Molecular characterization and phylogenesis of Steganinae (Diptera, Drosophilidae) inferred by the mitochondrial cytochrome c oxidase subunit 1 (2008), Med. Vet. Entomol., 22, 37-47.
[Helling 2008] Helling, S.; Vogt, S.; Rhiel, A.; Ramzan, R.; Wen, L.; Marcus, K.; Kadenbach, B. Phosphorylation and kinetics of mammalian cytochrome c oxidase (2008), Mol. Cell. Proteomics, 7, 1714-1724.
[Jones 2008] Jones, F.S.; Jing, J.; Stonehouse, A.H.; Stevens, A.; Edelman, G.M. Caffeine stimulates cytochrome oxidase expression and activity in the striatum in a sexually dimorphic manner (2008), Mol. Pharmacol., 74, 673-684.
[Katyare 2008] Katyare, S.S.; Patel, S.P.; Modi, H.R. Diabetic modulation of the temperature kinetics properties of cytochrome oxidase activity in rat brain mitochondria (2008), Neurochem. Res., 33, 422-429.
[Merkuleva 2007] Merkuleva, N.S. A periodic pattern in the distribution of cytochrome oxidase activity in the visual cortex in kittens (2007), Neurosci. Behav. Physiol., 37, 535-537.
[Jung 2007] Jung, M.E.; Agarwal, R.; Simpkins, J.W. Ethanol withdrawal posttranslationally decreases the activity of cytochrome c oxidase in an estrogen reversible manner (2007), Neurosci. Lett., 416, 160-164.
[Hayzoun 2007] Hayzoun, K.; Lalonde, R.; Mariani, J.; Strazielle, C. Regional variations of cytochrome oxidase activity in the central auditory system of Relnrl-Orl (reeler) mutant mice (2007), Neurosci. Res., 58, 378-385.
[Huettemann 2008] Huettemann, M.; Lee, I.; Kreipke, C.W.; Petrov, T. Suppression of the inducible form of nitric oxide synthase prior to traumatic brain injury improves cytochrome c oxidase activity and normalizes cellular energy levels (2008), Neuroscience, 151, 148-154.
[Otranto 2007] Otranto, D.; Lia, R.P.; Cantacessi, C.; Brianti, E.; Traversa, D.; Giannetto, S. Filaria martis Gmelin 1790 (Spirurida, Filariidae) affecting beech marten (Martes foina): morphological description and molecular characterisation of the cytochrome oxidase c subunit I (2007), Parasitol. Res., 101, 877-883.
[Racay 2008] Racay, P.; Tatarkova, Z.; Drgova, A.; Kaplan, P.; Dobrota, D. Ischemia-reperfusion induces inhibition of mitochondrial protein synthesis and cytochrome C oxidase activity in rat hippocampus (2008), Physiol. Res., 58, 127-138.
[Attallah 2007] Attallah, C.V.; Welchen, E.; Pujol, C.; Bonnard, G.; Gonzalez, D.H. Characterization of Arabidopsis thaliana genes encoding functional homologues of the yeast metal chaperone Cox19p, involved in cytochrome c oxidase biogenesis (2007), Plant Mol. Biol., 65, 343-355.
[Cvetkov 2007] Cvetkov, T.L.; Prochaska, L.J. Biophysical and biochemical characterization of reconstituted and purified Rhodobacter sphaeroides cytochrome c oxidase in phospholipid vesicles sheds insight into its functional oligomeric structure (2007), Protein Expr. Purif., 56, 189-196.
[Sakudo 2008] Sakudo, A.; Taniuchi, Y.; Kobayashi, T.; Onodera, T.; Ikuta, K. Normal cytochrome C oxidase activity in prion protein gene-deficient mice (2008), Protein Pept. Lett., 15, 250-254.
[Kaplan 2007] Kaplan, P.; Tatarkova, Z.; Racay, P.; Lehotsky, J.; Pavlikova, M.; Dobrota, D. Oxidative modifications of cardiac mitochondria and inhibition of cytochrome c oxidase activity by 4-hydroxynonenal (2007), Redox Rep., 12, 211-218.
[Piel 2008] Piel, D.A.; Deutschman, C.S.; Levy, R.J. Exogenous cytochrome C restores myocardial cytochrome oxidase activity into the late phase of sepsis (2008), Shock, 29, 612-616.
[Ammari 2008] Ammari, M.; Lecomte, A.; Sakly, M.; Abdelmelek, H.; de-Seze, R. Exposure to GSM 900 MHz electromagnetic fields affects cerebral cytochrome c oxidase activity (2008), Toxicology, 250, 70-74.
[Calo-Mata 2009] Calo-Mata, P.; Pascoal, A.; Fernandez-No, I.; Boehme, K.; Gallardo, J.M.; Barros-Velazquez, J. Evaluation of a novel 16S rRNA/tRNAVal mitochondrial marker for the identification and phylogenetic analysis of shrimp species belonging to the superfamily Penaeoidea (2009), Anal. Biochem., 391, 127-134.
[Bernroitner 2009] Bernroitner, M.; Tangl, D.; Lucini, C.; Furtmueller, P.G.; Peschek, G.A.; Obinger, C. Cyanobacterial cytochrome c(M): probing its role as electron donor for Cu(A) of cytochrome c oxidase (2009), Biochim. Biophys. Acta, 1787, 135-143.
[Bera 2009] Bera, S.; Ray, M. The transcriptional cascade associated with creatine kinase down-regulation and mitochondrial biogenesis in mice sarcoma (2009), Cell. Mol. Biol. Lett., 14, 481-496.
[Collman 2009a] Collman, J.P.; Dey, A.; Barile, C.J.; Ghosh, S.; Decreau, R.A. Inhibition of electrocatalytic O(2) reduction of functional CcO models by competitive, non-competitive, and mixed inhibitors (2009), Inorg. Chem., 48, 10528-10534.
[Collman 2009b] Collman, J.P.; Ghosh, S.; Dey, A.; Decreau, R.A.; Yang, Y. Catalytic reduction of O2 by cytochrome C using a synthetic model of cytochrome C oxidase (2009), J. Am. Chem. Soc., 131, 5034-5035.
[Bundschuh 2009] Bundschuh, F.A.; Hannappel, A.; Anderka, O.; Ludwig, B. Surf1, associated with Leigh syndrome in humans, is a heme-binding protein in bacterial oxidase biogenesis (2009), J. Biol. Chem., 284, 25735-25741.
[Chowanadisai 2010] Chowanadisai, W.; Bauerly, K.A.; Tchaparian, E.; Wong, A.; Cortopassi, G.A.; Rucker, R.B. Pyrroloquinoline quinone stimulates mitochondrial biogenesis through CREB phosphorylation and increased PGC-1{alpha} expression (2010), J. Biol. Chem., 285, 142-152.
[Breton 2009] Breton, S.; Stewart, D.T.; Blier, P.U. Role-reversal of gender-associated mitochondrial DNA affects mitochondrial function in Mytilus edulis (Bivalvia: Mytilidae) (2009), J. Exp. Zool. B Mol. Dev. Evol., 312, 108-117.
[Arciello 2010] Arciello, M.; Capo, C.R.; Cozzolino, M.; Ferri, A.; Nencini, M.; Carri, M.T.; Rossi, L. Inactivation of cytochrome c oxidase by mutant SOD1s in mouse motoneuronal NSC-34 cells is independent from copper availability but is because of nitric oxide (2010), J. Neurochem., 112, 183-192.
[Braun 2009] Braun, H.P.; Sunderhaus, S.; Boekema, E.J.; Kouril, R. Chapter 10 purification of the cytochrome C reductase/cytochrome C oxidase super complex of yeast mitochondria (2009), Methods Enzymol., 456, 183-190.
[Cannino 2009] Cannino, G.; Ferruggia, E.; Rinaldi, A.M. Proteins participating to the post-transcriptional regulation of the mitochondrial cytochrome c oxidase subunit IV via elements located in the 3UTR (2009), Mitochondrion, 9, 471-480.
[Antequera 2009] Antequera, D.; Vargas, T.; Ugalde, C.; Spuch, C.; Molina, J.A.; Ferrer, I.; Bermejo-Pareja, F.; Carro, E. Cytoplasmic gelsolin increases mitochondrial activity and reduces Abeta burden in a mouse model of Alzheimers disease (2009), Neurobiol. Dis., 36, 42-50.
[Collman 2009c] Collman, J.P.; Dey, A.; Yang, Y.; Ghosh, S.; Decreau, R.A. O2 reduction by a functional heme/nonheme bis-iron NOR model complex (2009), Proc. Natl. Acad. Sci. USA, 106, 10528-10533.
[Koepke 2009] Koepke, J.; Olkhova, E.; Angerer, H.; Mueller, H.; Peng, G.; Michel, H. High resolution crystal structure of Paracoccus denitrificans cytochrome c oxidase: new insights into the active site and the proton transfer pathways (2009), Biochim. Biophys. Acta, 1787, 635-645.
[Ramzan 2010] Ramzan, R.; Staniek, K.; Kadenbach, B.; Vogt, S. Mitochondrial respiration and membrane potential are regulated by the allosteric ATP-inhibition of cytochrome c oxidase (2010), Biochim. Biophys. Acta, 1797, 1672-1680.
[Devi 2009] Devi, K.; Kothamasi, D. Pseudomonas fluorescens CHA0 can kill subterranean termite Odontotermes obesus by inhibiting cytochrome c oxidase of the termite respiratory chain (2009), FEMS Microbiol. Lett., 300, 195-200.
[Nuskova 2010] Nuskova, H.; Vrbacky, M.; Drahota, Z.; Houstek, J. Cyanide inhibition and pyruvate-induced recovery of cytochrome c oxidase (2010), J. Bioenerg. Biomembr., 42, 395-403.
[Vaz 2010] Vaz, A.R.; Delgado-Esteban, M.; Brito, M.A.; Bolanos, J.P.; Brites, D.; Almeida, A. Bilirubin selectively inhibits cytochrome c oxidase activity and induces apoptosis in immature cortical neurons: assessment of the protective effects of glycoursodeoxycholic acid (2010), J. Neurochem., 112, 56-65.
[Wishkerman 2011] Wishkerman, A.; Greiner, S.; Ghyczy, M.; Boros, M.; Rausch, T.; Lenhart, K.; Keppler, F. Enhanced formation of methane in plant cell cultures by inhibition of cytochrome c oxidase (2011), Plant Cell Environ., 34, 457-464.
[Leavesley 2010] Leavesley, H.B.; Li, L.; Mukhopadhyay, S.; Borowitz, J.L.; Isom, G.E. Nitrite-mediated antagonism of cyanide inhibition of cytochrome c oxidase in dopamine neurons (2010), Toxicol. Sci., 115, 569-576.
[Ren 2010] Ren, J.C.; Rebrin, I.; Klichko, V.; Orr, W.C.; Sohal, R.S. Cytochrome c oxidase loses catalytic activity and structural integrity during the aging process in Drosophila melanogaster (2010), Biochem. Biophys. Res. Commun., 401, 64-68.
[Unitt 2010] Unitt, D.; Hollis, V.; Palacios-Callender, M.; Frakich, N.; Moncada, S. Inactivation of nitric oxide by cytochrome c oxidase under steady-state oxygen conditions (2010), Biochim. Biophys. Acta, 1797, 371-377.
[Kim 2012] Kim, Y.C.; Hummer, G. Proton-pumping mechanism of cytochrome c oxidase: a kinetic master-equation approach (2012), Biochim. Biophys. Acta, 1817, 526-536.
[Radzi Noor 2012] Radzi Noor, M.; Soulimane, T. Bioenergetics at extreme temperature: Thermus thermophilus ba3- and caa3-type cytochrome c oxidases (2012), Biochim. Biophys. Acta, 1817, 638-649.
[Kabashima 2010] Kabashima, Y.; Ueda, N.; Sone, N.; Sakamoto, J. Mutation analysis of the interaction of B-type cytochrome c oxidase with its natural substrate cytochrome c-551 (2010), J. Biosci. Bioeng., 109, 325-330.
[Ji 2010] Ji, H.; Das, T.K.; Puustinen, A.; Wikstroem, M.; Yeh, S.R.; Rousseau, D.L. Modulation of the active site conformation by site-directed mutagenesis in cytochrome c oxidase from Paracoccus denitrificans (2010), J. Inorg. Biochem., 104, 318-323.
[Muramoto 2010] Muramoto, K.; Ohta, K.; Shinzawa-Itoh, K.; Kanda, K.; Taniguchi, M.; Nabekura, H.; Yamashita, E.; Tsukihara, T.; Yoshikawa, S. Bovine cytochrome c oxidase structures enable O2 reduction with minimization of reactive oxygens and provide a proton-pumping gate (2010), Proc. Natl. Acad. Sci. USA, 107, 7740-7745.
[Luo 2017] Luo, F.; Shinzawa-Itoh, K.; Hagimoto, K.; Shimada, A.; Shimada, S.; Yamashita, E.; Yoshikawa, S.; Tsukihara, T. Structure of bovine cytochrome c oxidase crystallized at a neutral pH using a fluorinated detergent (2017), Acta Crystallogr. Sect. F, 73, 416-422 .
[Hiser 2013] Hiser, C.; Buhrow, L.; Liu, J.; Kuhn, L.; Ferguson-Miller, S. A conserved amphipathic ligand binding region influences K-path-dependent activity of cytochrome C oxidase (2013), Biochemistry, 52, 1385-1396 .
[Kozuch 2013] Kozuch, J.; von der Hocht, I.; Hilbers, F.; Michel, H.; Weidinger, I.M. Resonance Raman characterization of the ammonia-generated oxo intermediate of cytochrome c oxidase from Paracoccus denitrificans (2013), Biochemistry, 52, 6197-6202 .
[Blomberg 2016] Blomberg, M.R. Mechanism of oxygen reduction in cytochrome c oxidase and the role of the active site tyrosine (2016), Biochemistry, 55, 489-500 .
[Hilbers 2013] Hilbers, F.; Von Der Hocht, I.; Ludwig, B.; Michel, H. True wild type and recombinant wild type cytochrome c oxidase from Paracoccus denitrificans show a 20-fold difference in their catalase activity (2013), Biochim. Biophys. Acta, 1827, 319-327 .
[Kovarova 2016] Kovarova, N.; Pecina, P.; Nuskova, H.; Vrbacky, M.; Zeviani, M.; Mracek, T.; Viscomi, C.; Houstek, J. Tissue- and species-specific differences in cytochrome c oxidase assembly induced by SURF1 defects (2016), Biochim. Biophys. Acta, 1862, 705-715 .
[Steininger 2016] Steininger, C.; Reiner-Rozman, C.; Schwaighofer, A.; Knoll, W.; Naumann, R.L. Kinetics of cytochrome c oxidase from R. sphaeroides initiated by direct electron transfer followed by tr-SEIRAS (2016), Bioelectrochemistry, 112, 1-8 .
[Ramzan 2017] Ramzan, R.; Schaper, A.K.; Weber, P.; Rhiel, A.; Siddiq, M.S.; Vogt, S. Mitochondrial cytochrome c oxidase is inhibited by ATP only at very high ATP/ADP ratios (2017), Biol. Chem., 398, 737-750 .
[Sedlak 2014] Sedlak, E.; Varhac, R.; Musatov, A.; Robinson, N.C. The kinetic stability of cytochrome C oxidase effect of bound phospholipid and dimerization (2014), Biophys. J., 107, 2941-2949 .
[Torras 2017] Torras, J.; Maccarrone, M.; Dainese, E. Molecular dynamics study on the apo- and holo-forms of 5-lipoxygenase (2017), Biotechnol. Appl. Biochem., 65, 54-61.
[Tarasenko 2017] Tarasenko, T.N.; Pacheco, S.E.; Koenig, M.K.; Gomez-Rodriguez, J.; Kapnick, S.M.; Diaz, F.; Zerfas, P.M.; Barca, E.; Sudderth, J.; DeBerardinis, R.J.; Covian, R.; Balaban, R.S.; DiMauro, S.; McGuire, P.J. Cytochrome c oxidase activity is a metabolic checkpoint that regulates cell fate decisions during T cell activation and differentiation (2017), Cell Metab., 25, 1254-1268 .
[Radin 2015] Radin, I.; Mansilla, N.; Roedel, G.; Steinebrunner, I. The Arabidopsis COX11 homolog is essential for cytochrome c oxidase activity (2015), Front. Plant Sci., 6, 1091 .
[Petrosillo 2013] Petrosillo, G.; De Benedictis, V.; Ruggiero, F.M.; Paradies, G. Decline in cytochrome c oxidase activity in rat-brain mitochondria with aging. Role of peroxidized cardiolipin and beneficial effect of melatonin (2013), J. Bioenerg. Biomembr., 45, 431-440 .
[Soloviov 2014] Soloviov, M.; Meuwly, M. CO-dynamics in the active site of cytochrome c oxidase (2014), J. Chem. Phys., 140, 145101 .
[Zsengeller 2016] Zsengeller, Z.K.; Rosen, S. The use of cytochrome c oxidase enzyme activity and immunohistochemistry in defining mitochondrial injury in kidney disease (2016), J. Histochem. Cytochem., 64, 546-555 .
[Svahn 2014] Svahn, E.; Faxen, K.; Gennis, R.B.; Brzezinski, P. Proton pumping by an inactive structural variant of cytochrome c oxidase (2014), J. Inorg. Biochem., 140, 6-11 .
[Osuda 2016] Osuda, Y.; Shinzawa-Itoh, K.; Tani, K.; Maeda, S.; Yoshikawa, S.; Tsukihara, T.; Gerle, C. Two-dimensional crystallization of monomeric bovine cytochrome c oxidase with bound cytochrome c in reconstituted lipid membranes (2016), Microscopy, 65, 263-267 .
[Blundell 2013] Blundell, K.L.; Wilson, M.T.; Svistunenko, D.A.; Vijgenboom, E.; Worrall, J.A. Morphological development and cytochrome c oxidase activity in Streptomyces lividans are dependent on the action of a copper bound Sco protein (2013), Open Biology, 3, 120163 .
[Zuo 2013] Zuo, X.; Dong, D.; Sun, M.; Xie, H.; Kang, Y.J. Homocysteine restricts copper availability leading to suppression of cytochrome C oxidase activity in phenylephrine-treated cardiomyocytes (2013), PLoS ONE, 8, e67549 .
[Sharma 2013] Sharma, V.; Karlin, K.D.; Wikstroem, M. Computational study of the activated O(H) state in the catalytic mechanism of cytochrome c oxidase (2013), Proc. Natl. Acad. Sci. USA, 110, 16844-16849 .
[Lu 2014] Lu, J.; Gunner, M.R. Characterizing the proton loading site in cytochrome c oxidase (2014), Proc. Natl. Acad. Sci. USA, 111, 12414-12419 .
[Liang 2017] Liang, R.; Swanson, J.M.J.; Wikstroem, M.; Voth, G.A. Understanding the essential proton-pumping kinetic gates and decoupling mutations in cytochrome c oxidase (2017), Proc. Natl. Acad. Sci. USA, 114, 5924-5929 .
[Bhargava 2016] Bhargava, S.; Chouhan, S. Diazotrophic specific cytochrome c oxidase required to overcome light stress in the cyanobacterium Nostoc muscorum (2016), World J. Microbiol. Biotechnol., 32, 2-2 .
[Bjoerck 2017] Bjoerck, M.; Zhou, S.; Rydstroem Lundin, C.; Ott, M.; Aedelroth, P.; Brzezinski, P. Reaction of S. cerevisiae mitochondria with ligands Kinetics of CO and O2 binding to flavohemoglobin and cytochrome c oxidase (2017), Biochim. Biophys. Acta, 1858, 182-188 .
[Ishigami 2017] Ishigami, I.; Zatsepin, N.A.; Hikita, M.; Conrad, C.E.; Nelson, G.; Coe, J.D.; Basu, S.; Grant, T.D.; Seaberg, M.H.; Sierra, R.G.; Hunter, M.S.; Fromme, P.; Fromme, R.; Yeh, S.R.; Rousseau, D.L. Crystal structure of CO-bound cytochrome c oxidase determined by serial femtosecond X-ray crystallography at room temperature (2017), Proc. Natl. Acad. Sci. USA, 114, 8011-8016 .
[Shinzawa-Itoh 2019] Shinzawa-Itoh, K.; Sugimura, T.; Misaki, T.; Tadehara, Y.; Yamamoto, S.; Hanada, M.; Yano, N.; Nakagawa, T.; Uene, S.; Yamada, T.; Aoyama, H.; Yamashita, E.; Tsukihara, T.; Yoshikawa, S.; Muramoto, K. Monomeric structure of an active form of bovine cytochrome c oxidase (2019), Proc. Natl. Acad. Sci. USA, 116, 19945-19951 .
[Schaefer 2018] Schaefer, J.; Dawitz, H.; Ott, M.; Aedelroth, P.; Brzezinski, P. Regulation of cytochrome c oxidase activity by modulation of the catalytic site (2018), Sci. Rep., 8, 11397 .